Organism: Homo sapiens
Source: CORUM
Cell line: human blood serum
Purification: coimmunoprecipitation; chromatography technology; western blot
Reference: PMID 34639003

Subunits (2):
- BCHE (butyrylcholinesterase): Cholinesterase
- APOB (apolipoprotein B): Apolipoprotein B-100

Complex: APOB-BCHE complex
Butyrylcholinesterase (BChE), an enzyme existing mainly as a glycosylated soluble tetramer, plays an important role in the metabolism of many drugs. BChE interacts with a number of proteins in the human serum. Some of these interactions seem to be more stable than transient. BChE copurification with ApoA-I and the density of some fractions containing BChE corresponding to high-density lipoprotein cholesterol (HDL) during ultracentrifugation suggest its interactions with HDL. A lower BChE plasma activity was observed in individuals with severely reduced HDL levels. Western blot analysis revealed ApoA-I and ApoB100, which are protein markers of HDL and LDL, respectively.
Synonyms: ApoB100-BCHE complex
Functions: cholinesterase activity
Drugs: Tacrine was withdrawn from the market in 2013 due to its hepatotoxicity (PMID: 31311169).
